2,2',4,4',5-brominated diphenyl ether
Mus musculus, Comparative Toxicogenomics Database, MeSH C477694

2,2',4,4',5-brominated diphenyl ether affects the expression of mRNA:
- a, A1cf, A2ml1, Aadac, Aadat, Abca6, Abca8a, Abca8b, Abcb11, Abcb1b, Abcb4, Abcc2, Abcc3, Abcc6, Abcc9, Abcd3, Abcg4, Abi3bp, Abra, Acaa1b, Acaa2, Acadm, Acads, Acadvl, Acat3, Ace, Ackr3, Acod1, Acot12, Acox1, Acox2, Acp5, Acsl1, Acsm1, Acsm5, Acta1, Acta2, Actg1, Actn1, Actn2, Acvr1c, Adam33, Adam8, Adamdec1, Adamts1, Adamts2, Adamts4, Adamts9, Adamtsl2, Adap2, Adcy5, Adcyap1r1, Adgrd1, Adgre1, Adgre4, Adgrg6, Adh1, Adk, Adm, Adora2b, Adra1a, Adra2b, Adtrp, Aebp1, Afm, Agmat, Agpat2, Agt, Agtr1a, Agxt, Agxt2, Ahcy, Ahnak, Ahnak2, Ahsg, Aicda, Aif1, Ak3, Akap12, Akr1c14, Akr1c18, Akr1c19, Akr1c20, Akr1c6, Akr1d1, Akr7a5, Alad, Alas2, Alb, Alcam, Aldh1a1, Aldh1a2, Aldh1a3, Aldh1a7, Aldh1l1, Aldh2, Aldh3a2, Aldh4a1, Aldh6a1, Aldh7a1, Aldh8a1, Aldob, Alox15, Alox5ap, Ambp, Amhr2, Amy1, Ang, Angpt4, Angptl2, Angptl3, Angptl6, Angptl7, Angptl8, Ank3, Anln, Ano1, Anp32b, Anxa1, Anxa13, Anxa2, Anxa3, Anxa4, Anxa5, Aoc3, Aox3, Apln, Apoa1, Apoa2, Apoa5, Apob, Apoc1, Apoc2, Apoc3, Apoc4, Apoe, Apof, Apoh, Apol7a, Apol7c, Apold1, Apom, Apon, Aprt, Aqp5, Aqp8, Aqp9, Ar, Areg, Arg1 (PMID 38648751)
- Arhgap20, Arl5c, Armh4, Arvcf, Asb4, Asgr1, Asgr2, Asl, Aspg, Aspm, Asprv1, Ass1, Atf3, Atf5, Atoh8, Atox1, Atp13a3, Atp1a1, Atp1a2, Atp1b1, Atp1b2, Atp5mc1, Atp6v0a4, Atp6v1g3, Atp9a, Aurkb, Avpi1, Axl, Azgp1, Baat, Bambi, Barx1, Barx2, Basp1, Batf, Batf3, Bbox1, Bcam, Bche, Bcl11a, Bcl11b, Bcl2, Bcl2a1a, Bcl2a1b, Bcl2a1d, Bcl2l14, Bdnf, Bex1, Bex4, Bgn, Bhmt, Bhmt2, Bicc1, Bicd1, Birc5, Blvrb, Bmp1, Bmp2, Bmp4, Bmp5, Bmyc, Bnc1, Bphl, Bsg, Bst1, Btg2, Btnl1, Bub1, Bub1b, C1qa, C1qb, C1qc, C1ql3, C1ra, C1s1, C2, C2cd4b, C3, C3ar1, C4b, C4bp, C5ar1, C6, C7, C8a, C8b, C8g, C9, Cacna1c, Cacna1g, Cacna1s, Cacnb3, Cadm1, Calca, Calcb, Cald1, Calhm6, Calm4, Caln1, Capg, Capn8, Ca1, Ca10, Ca2, Ca3, Ca5a, Cat, Cav1, Cavin1, Cbs, Ccdc110, Ccdc184, Ccdc198, Ccdc3, Ccdc34, Ccl11, Ccl17, Ccl19, Ccl2, Ccl20, Ccl22, Ccl24, Ccl3, Ccl4, Ccl5, Ccl6, Ccl7, Ccl8, Ccl9, Ccn1, Ccn2, Ccn3, Ccna2, Ccnb1, Ccnb2, Ccne2, Ccr1, Ccr10, Ccr9, Ccr2, Ccr5, Ccr7, Ccrl2, Cd14, Cd160, Cd163, Scart1, Cd177, Cd180, Cd200, Cd200r3 (PMID 38648751)
- Cd207, Cd209a, Cd209d, Cd209e, Cd226, Cd247, Cd24a, Cd27, Cd28, Cd300a, Cd300c, Cd300c2, Cd300e, Cd300ld, Cd34, Cd36, Cd3d, Cd3e, Cd3g, Cd4, Cd40lg, Cd44, Cd5, Cd52, Cd5l, Cd6, Cd63, Cd68, Cd69, Cd7, Cd72, Cd74, Cd79a, Cd79b, Cd83, Cd8a, Cd8b1, Cd9, Cdc20, Cdc25b, Cdca3, Cdca8, Cdh1, Cdh11, Cdh13, Cdh2, Cdh6, Cdk1, Cdk14, Cdkn1a, Cdkn3, Cdo1, Cdon, Cebpb, Cebpd, Cebpe, Cenpa, Cenpe, Cenpf, Cenpw, Cep55, Ces1c, Ces1d, Ces1e, Ces1f, Ces1g, Ces2a, Ces2c, Ces2e, Ces3a, Ces3b, Cfb, Cfh, Cfhr1, Cfhr2, Cfi, Cfp, Cgn, Chchd10, Chd9, Chdh, Chka, Chmp4c, Chpt1, Chrdl1, Chrm2, Chst1, Cib3, Cilp, Cisd1, Cited2, Cited4, Ckap2, Ckap2l, Ckb, Ckm, Ckmt1, Cks1b, Cks2, Clca3a1, Cldn1, Cldn10, Cldn15, Cldn2, Cldn3, Cldn4, Cldn6, Cldn7, Clec10a, Clec12a, Clec2g, Clec2l, Clec3b, Clec4a1, Clec4a2, Clec4a3, Clec4b1, Clec4d, Clec4e, Clec4f, Clec4n, Clec9a, Clic3, Clic5, Clmn, Clps, Clspn, Clstn3, Clu, Cmbl, Cnn1, Cobl, Coch, Col14a1, Col15a1, Col18a1, Col1a1, Col1a2, Col5a2, Col5a3, Col6a1, Col6a2, Col6a3, Col6a5, Col6a6, Col8a2, Colec10, Colec11, Comp, Comt (PMID 38648751)
- Coq8a, Corin, Cox7a1, Cox8b, Cp, Cpa1, Cpb2, Cpe, Cpn1, Cpn2, Cpox, Cps1, Cpxm1, Cpz, Crb3, Creb3l3, Creb5, Creg1, Creld2, Crip1, Crispld2, Crot, Crp, Crtam, Cryab, Csad, Csf1, Csf1r, Csf2, Csf2ra, Csf2rb, Csf2rb2, Csf3r, Cspg4, Csrp2, Cst3, Csta3, Cstb, Cstdc4, Cth, Ctla2a, Ctla2b, Ctla4, Ctsb, Ctsc, Ctsg, Ctsh, Ctss, Ctsw, Cttnbp2, Cx3cr1, Cxadr, Cxcl1, Cxcl10, Cxcl12, Cxcl13, Cxcl14, Cxcl2, Cxcl3, Cxcl9, Cxcr2, Cxcr6, Cyb5a, Cybb, Cygb, Cyp11a1, Cyp1a1, Cyp1a2, Cyp21a1, Cyp26b1, Cyp27a1, Cyp2a12, Cyp2a5, Cyp2b10, Cyp2c23, Cyp2c29, Cyp2c37, Cyp2c38, Cyp2c50, Cyp2c54, Cyp2c55, Cyp2c67, Cyp2c68, Cyp2c70, Cyp2d10, Cyp2d26, Cyp2d9, Cyp2e1, Cyp2f2, Cyp2j5, Cyp2s1, Cyp3a11, Cyp3a13, Cyp3a25, Cyp4a10, Cyp4a12a, Cyp4a12b, Cyp4a14, Cyp4f14, Cyp4f15, Cyp4v3, Cyp51, Cyp7a1, Cyp7b1, Cyp8b1, Cystm1, Cyth4, Dach1, Dapk1, Dapl1, Dbi, Dcdc2a, Dclk1, Dcn, Dcp1b, Dcstamp, Dctpp1, Ddr1, Ddr2, Ddt, Defb40, Depp1, Deptor, Derl3, Des, Dgat1, Dgat2, Dhcr24, Diaph3, Dio1, Dio2, Dio3os, Dkk2, Dlgap5, Dmgdh, Dmkn, Dnah11, Dnajb1, Dnase2b, Dnm3, Dnmt3aos, Dntt, Dpep1, Dpep2, Dppa3, Dpyd, Dpys, Dqx1, Dsg2, Dsp (PMID 38648751)
- Dstn, Dtl, Dusp2, Dusp4, Dusp5, Dut, Eaf2, Ear2, Ebf1, Echdc2, Eci3, Ecm1, Ecrg4, Edem1, Edn1, Edn2, Ednra, Ednrb, Eepd1, Efemp1, Efhd1, Efhd2, Efna5, Efnb1, Efnb2, Egfl6, Egfr, Egr1, Egr2, Egr3, Ehf, Ehhadh, Elane, Elf3, Eln, Elovl2, Elovl3, Elovl7, Emb, Emilin2, Emp1, Emp2, Emp3, Enah, Enc1, Eno1, Eno3, Enpp2, Enpp6, Entpd1, Entpd2, Entpd5, Eomes, Epcam, Epha7, Ephx1, Ephx2, Eps8, Eps8l2, Epsti1, Epyc, Ereg, Erh, Erln, Errfi1, Esco2, Esm1, Esyt3, Etfa, Etfb, Etnk2, Etnppl, Etv3, Evi2a, Ezh2, F10, F12, F13a1, F13b, F2, F5, F7, F9, Fabp1, Fabp2, Fabp3, Fabp4, Fabp5, Fabp7, Fads2, Fah, Faim2, Niban1, Fam180a, Fam20c, Atosa, Fam25a, Fasl, Fasn, Fbln2, Fbln5, Fbln7, Fbn1, Fbp1, Fcer1g, Fcer2a, Fcgbp, Fcgr3, Fcgr4, Fcmr, Fcna, Fcnb, Fdft1, Fdps, Fdx1, Fetub, Ffar2, Fga, Fgb, Fgf10, Fgf18, Fgfbp1, Fgfr1, Fgfr2, Fgfr3, Fgg, Fgl2, Fgr, Fhl1, Fibin, Fitm1, Fkbp11, Fkbp2, Flna, Flrt2, Flrt3, Flt3, Fmo2, Fmo5, Fmod, Fn1, Fndc1, Fndc5, Fndc7, Folr2, Fos, Fosb, Fosl1, Foxa2, Foxp3 (PMID 38648751)
- Fpr2, Frmd6, Frzb, Fscn1, Fst, Fstl1, Ftcd, Fth1, Fxyd1, Fxyd2, Fxyd3, Fxyd6, Fyb1, G0s2, G6pc1, Gabra1, Gabra3, Gadd45b, Gadd45g, Galnt17, Gamt, Gapdh, Garin4, Gas1, Gas2l3, Gas6, Gata2, Gata3, Gata5, Gata6, Gbp10, Gbp2, Gbp2b, Gbp6, Gc, Gcdh, Gcgr, Gchfr, Gck, Gclc, Gclm, Gcnt2, Gda, Gdf15, Gdf2, Gdf3, Gdf6, Gem, Gfpt2, Gfra1, Ghr, Gimap7, Gja1, Gja4, Gja5, Gjb1, Gjb2, Gjb5, Gldc, Glipr1, Glo1, Gls2, Gltpd2, Glul, Glyat, Gmnn, Gnai1, Gng10, Gng13, Gngt2, Gnmt, Got2, Gp1bb, Gp6, Gp9, Gpc3, Gpc6, Gpd1, Gpld1, Gpm6a, Gpm6b, Gpnmb, Gpr141, Gpr171, Gpr183, Gpr35, Gpr65, Gpr84, Gpt, Gpt2, Gpx1, Gpx2, Gpx3, Gramd2b, Grem1, Grem2, Grhpr, Gria4, Grip2, Grk3, Gsn, Gsr, Gsta2, Gsta3, Gsta4, Gstm1, Gstm3, Gstm5, Gstm6, Gstp1, Gstt1, Gstz1, Gucy1a1, Gucy1a2, Gucy1b1, Gulo, Gzma, Gzmb, Gzmc, Gzmk, Gzmm, H1f1, H1f5, H2-Aa, H2-Ab1, H2az2, H2ax, H2az1, H2-DMa, H2-DMb1, H2-Eb1, H2-Q1, H2-Q10, Habp2, Hacl1, Hadh, Hagh, Hal, Hamp, Hamp2, Hand2os1, Hao1, Has2, Havcr2, Hba-a1, Hba-a2, Hbb-bs, Hbb-bt, Hbegf, Hc (PMID 38648751)
- Hcar2, Hck, Hcst, Hdc, Hebp1, Hells, Hepacam2, Herpud1, Hes1, Hgd, Hgf, Hgfac, Hhex, Hibadh, Hilpda, Hjv, Hk2, Hmcn2, Hmgb2, Hmgcs1, Hmgcs2, Hmgn1, Hmgn2, Hmox1, Hnf1b, Hnf4a, Hoxa9, Hp, Hpd, Hpgd, Hpn, Hpx, Hrg, Nrg1, Hs6st2, Hsd11b1, Hsd17b13, Hsd17b2, Hsd17b4, Hsd17b6, Hsd3b3, Hsd3b5, Hsd3b7, Hsp90b1, Hspa1a, Hspa1b, Hspb1, Hspb8, Htr2b, Htra1, Htra3, Icam1, Icos, Id1, Id2, Idh1, Idh2, Idi1, Ier2, Ier3, Ifi205, Ifi211, Ifi27, Ifi27l2a, Ifi27l2b, Ifi30, Ifi44, Ifit1, Ifit2, Ifit3, Ifitm1, Ifitm3, Ifitm6, Ifng, Ifrd1, Igf1, Igf2, Igfals, Igfbp2, Igfbp3, Igfbp5, Igfbp6, Igha, Ighd, Ighg1, Ighg2b, Ighg2c, Ighm, Ighv10-3, Ighv1-19, Ighv1-26, Ighv1-50, Ighv1-53, Ighv1-64, Ighv1-66, Ighv1-72, Ighv1-82, Ighv1-9, Ighv5-17, Ighv5-9, Ighv5-9-1, Ighv6-3, Ighv9-1, Igkc, Igkv10-94, Igkv10-96, Igkv1-135, Igkv12-41, Igkv12-44, Igkv12-46, Igkv12-89, Igkv16-104, Igkv17-121, Igkv17-127, Igkv19-93, Igkv2-137, Igkv3-10, Igkv3-12, Igkv3-2, Igkv3-4, Igkv3-5, Igkv4-57, Igkv5-43, Igkv6-15, Igkv6-17, Igkv6-29, Igkv6-32, Igkv8-24, Iglc1, Iglc2, Iglc3, Iglv1, Iglv3, Igsf6, Iigp1, Ikzf2, Ikzf4, Il10, Il12b, Il13, Il17a, Il17f, Il17re, Il18, Il18bp, Il18r1, Il18rap, Il1a, Il1b, Il1r2, Il1rl1 (PMID 38648751)
- Il1rn, Il2, Il21, Il2ra, Il2rb, Il4, Il4i1, Il6, Il7r, Ildr2, Incenp, Inhba, Inhbc, Inhbe, Inmt, Insc, Insyn1, Iqch, Iqgap3, Irf8, Isg15, Isl1, Islr, Itga2b, Itga4, Itga7, Itgae, Itgal, Itgam, Itgax, Itgb2, Itgb2l, Itgb5, Itgb8, Itgbl1, Itih1, Itih2, Itih3, Itih4, Itih5, Itk, Itm2a, Izumo1r, Jag1, Jam2, Jaml, Jchain, Jph2, Jun, Kcna2, Kcnd3, Kcne3, Kcne4, Kcnj8, Kcnq1ot1, Keg1, Khdc1a, Khk, Kif11, Kif15, Kif20b, Kif22, Kif23, Kifc3, Kit, Klb, Klf4, Klf5, Klk1b27, Klkb1, Klra1, Klra2, Klra3, Klra4, Klra5, Klra6, Klra7, Klra8, Klra9, Klrb1, Klrb1b, Klrb1c, Klrc1, Klrc2, Klrd1, Klre1, Klrg1, Klri2, Klrk1, Kmo, Kng1, Kng2, Knl1, Krt14, Krt17, Krt18, Krt19, Krt23, Krt7, Krt76, Krt8, Krt80, Krt83, Krtap17-1, Krtdap, Lactb2, Lair1, Lama1, Lama2, Lamb1, Lap3, Lat, Lcat, Lck, Lcn2, Ldb3, Ldhd, Ldlr, Leap2, Lect2, Lef1, Lgals1, Lgals2, Lgals3, Lgals7, Lgi2, Lgmn, Lhpp, Lhx2, Lhx6, Lif, Lig1, Lilra5, Lilrb4a, Lipc, Lmna, Lmnb1, Lmo7, Lmod1, Lockd, Loxl1, Loxl2, Lpl, Lrat, Lrg1, Lrp1, Lrp8, Lrrc17, Lrrc4c, Lrrc7 (PMID 38648751)
- Lrrn4, Lrrn4cl, Lsamp, Lsmem1, Lsp1, Lsr, Lst1, Ltbp1, Ltbp2, Ltc4s, Ltf, Lurap1l, Ly6a, Ly6c1, Ly6c2, Ly6d, Ly6g, Ly6i, Ly6k, Lypd2, Lyve1, Lyz1, Lyz2, Mafb, Maff, Magi1, Manf, Maob, Map3k21, Mtarc1, Marco, Masp1, Masp2, Mat1a, Matn4, Mbd1, Mbl1, Mbl2, Mcemp1, Mcm5, Mcm6, Mcm7, Mcub, Mdh1, Me1, Mecom, Medag, Meg3, Meltf, Metrnl, Mettl26, Mfap4, Mfge8, Slc60a2a, Mgarp, Mgat3, Mgl2, Mgst1, Mia, Mif, Mir155hg, Mis18bp1, Mki67, Mlxipl, Mmp12, Mmp13, Mmp2, Mmp23, Mmp25, Mmp3, Mmp7, Mmp8, Mmp9, Mpc2, Mpeg1, Pals2, Mrap, Mrc2, Mreg, Mroh2a, Ms4a1, Ms4a3, Ms4a4b, Ms4a4c, Ms4a4d, Ms4a6b, Ms4a6c, Ms4a6d, Ms4a7, Msmo1, Msmp, Msr1, Msrb1, Mst1, Mt1, Mt2, Mtcl1, Mthfd2, Mttp, Muc1, Muc13, Mug1, Mug2, Mup1, Mup11, Mup12, Mup14, Mup16, Mup17, Mup20, Mup21, Mup3, Mup7, Mup9, Mustn1, Mxd1, Myb, Myc, Mycl, Mycn, Myh11, Myh14, Myl9, Mylk, Myo1b, Myo5b, Myof, Myom1, Myrf, Mzb1, Naaa, Naaladl2, Nabp1, Napsa, Nat8, Nat8f1, Nat8f2, Nav2, Nav3, Nbl1, Ncam1, Ncapd2, Ncapg, Ncapg2, Ncf1, Ncf2, Ncoa7, Ncr1, Ndn, Ndrg2 (PMID 38648751)
- Neat1, Negr1, Neil3, Nepn, Nfam1, Nfil3, Nfix, Ngf, Ngp, Nhp2, Nipal2, Nipsnap1, Nkain4, Nkg7, Nkx2-3, Nkx6-1, Nlrp3, Nme1, Nnat, Nnmt, Notch3, Notum, Nphs1, Npm1, Npnt, Npr3, Npy1r, Nr0b2, Nr1h3, Nr1h5, Nr1i3, Nr4a2, Nr4a3, Nrgn, Nrip2, Nrn1, Nrxn1, Nt5e, Ntm, Ntn4, Ntrk2, Nuak1, Nudt17, Nudt19, Nudt4, Nudt7, Nupr1, Nusap1, Nxph1, Oaf, Oat, Odc1, Ogn, Olfm1, Olfm4, Olr1, Onecut1, Onecut2, Oosp1, Or2w1b, Or5b21, Orm1, Osgin1, Osm, Osr1, Osr2, Otc, P2ry14, Pafah1b3, Pah, Pak1, Pak3, Palmd, Pam, Pamr1, Pank1, Pappa, Pappa2, Paqr9, Parm1, Pbk, Pbld1, Pbld2, Pcbd1, Pcdh11x, Pcdh17, Pcdh20, Pcdh7, Pck1, Pclaf, Pcnx2, Pcolce, Pcp4l1, Pcsk6, Pcx, Pcyt2, Pde3a, Pde6c, Pdgfa, Pdgfc, Pdgfra, Pdgfrb, Pdia4, Pdpn, Pdzk1ip1, Pecr, Peg10, Pemt, Penk, Perp, Pex11a, Pf4, Pfkp, Pgam2, Pglyrp1, Pgm1, Pgrmc1, Phactr3, Phex, Phgdh, Phlda1, Phyh, Pi16, Pid1, Pigr, Pilra, Pipox, Pirb, Pkd2l2, Pkhd1, Pkib, Pklr, Pla1a, Pla2g7, Plac8, Plat, Plbd1, Plce1, Plcxd3, Pld4, Plek, Plet1, Plg, Plin2, Plk1, Plk3, Pltp, Plvap, Plxdc2, Plxnb1 (PMID 38648751)
- Pm20d1, Pmaip1, Pmepa1, Pmp22, Pxmp2, Podn, Pon1, Postn, Pou2af1, Ppa1, Ppara, Ppbp, Ppfia4, Ppl, Ppp1r14a, Ppp1r1b, Saxo4, Ppp1r3b, Ppt1, Prc1, Prdm1, Prdx1, Prdx4, Prdx5, Prdx6, Prelp, Prf1, Prg4, Prlr, Prnp, Proc, Procr, Prodh, Prodh2, Prok2, Prom1, Prox1, Proz, Prph, Prr15, Prr15l, Prrx1, Prss2, Prss23, Prss34, Prss57, Prtn3, Prxl2a, Prxl2b, Psap, Psca, Psmb8, Psmb9, Ptafr, Ptcra, Ptgfr, Ptgis, Ptgr1, Ptgs2, Pth1r, Ptms, Ptn, Ptpn13, Ptpn22, Ptprd, Ptprf, Ptprs, Ptprz1, Ptx3, Pwwp3b, Pycard, Tns1, Pygl, Pzp2, Qdpr, Qpct, Rab11fip1, Rab25, Rab27b, Rab32, Rab40b, Rab7b, Racgap1, Rad51ap1, Ramp1, Ramp3, Ran, Ranbp1, Rarres2, Rasgef1b, Rasl11a, Rassf4, Rassf9, Rbfox1, Rbm24, Rbms3, Rbp1, Rbp4, Rbpms2, Rcan2, Rdh16, Rdh7, Rdh9, Reep6, Reln, Retnla, Retnlg, Retsat, Rexo2, Rgcc, Rgn, Rgs1, Rgs10, Rgs13, Rgs16, Rgs2, Rgs4, Rgs5, Rhbg, Rhou, Rhox5, Rian, Rida, Rilpl2, Rimklb, Rnase4, Rnase6, Rnd1, Rnd3, Rnf128, Rnf149, Robo2, Ror2, Rora, Rpl39l, Rps27l, Rrad, Rrm2, Rsad2, Rspo1, Rspo3, Rtl3, Runx2, Runx3, S100a10, S100a11, S100a2, S100a4, S100a6, S100a8, S100a9, Saa1, Saa3 (PMID 38648751)
- Saa4, Samd5, Samsn1, Sardh, Sbsn, Sc5d, Scara3, Scd1, Scd2, Scg3, Scn7a, Scp2, Sct, Sdc1, Sdc2, Sdc3, Sdc4, Sdf2l1, Sds, Sec11c, Sec14l2, Sec61b, Sele, Selenbp1, Selenbp2, Selenoh, Selenom, Selp, Selplg, Sema3c, Sema3g, Sema4g, Sema5a, Sephs2, Septin3, Septin4, Serf1, Serpina10, Serpina11, Serpina12, Serpina1a, Serpina1b, Serpina1c, Serpina1d, Serpina1e, Serpina3f, Serpina3k, Serpina3m, Serpina3n, Serpina6, Serpina7, Serpinb1a, Serpinb2, Serpinb6b, Serpinb9, Serpinb9b, Serpinc1, Serpind1, Serpine1, Serpine2, Serpinf1, Serpinf2, Serping1, Serpinh1, Sfn, Sfrp1, Sfrp2, Sfrp4, Sftpd, Sgo1, Sgo2a, Sh2d1a, Sh2d2a, Sh3bgr, Sh3rf2, Shank2, Shcbp1, Shisa8, Shmt1, Shroom3, Shtn1, Siglece, Sirpb1c, Skap1, Slamf7, Slamf8, Slamf9, Slc10a1, Slc10a2, Slc11a1, Slc13a3, Slc16a1, Slc16a3, Slc17a2, Slc17a3, Slc17a8, Slc18a2, Slc1a2, Slc22a1, Slc67a1, Slc22a3, Slc22a30, Slc22a7, Slc25a10, Slc25a13, Slc25a15, Slc25a47, Slc26a1, Slc27a2, Slc27a5, Slc2a2, Slc34a1, Slc35d3, Slc38a3, Slc38a4, Slc39a4, Slc40a1, Slc47a1, Slc4a4, Slc5a1, Slc6a13, Slc6a2, Slc7a11, Slc7a2, Slco1a1, Slco1b2, Slco5a1, Slfn1, Slfn4, Slfn9, Slpi, Slurp1, Smc2, Smc4, Smim22, Smim38, Smim5, Smoc2, Smpd3, Smpdl3a, Snca, Sncg, Snhg11, Snhg18, Snx22, Sod1, Sorbs2, Sord, Sostdc1, Sowahc (PMID 38648751)
- Sox4, Sox9, Spag5, Sparcl1, Spc24, Spc25, Spcs1, Specc1, Spi1, Spib, Spic, Spink2, Spint2, Spn, Spock2, Spock3, Spon1, Spon2, Spp1, Spp2, Sprr1a, Sqle, Srd5a2, Srpx, Ssr2, Ssr4, St8sia4, Star, Stard10, Stc1, Stc2, Steap1, Steap4, Stfa2, Stfa2l1, Stfa3, Stmn1, Stmn2, Strip2, Stxbp6, Sub1, Sulf1, Sult1a1, Sult1c2, Sult1d1, Sult2a8, Sult5a1, Svep1, Syne2, Synm, Synpo2, Syt15, Syt7, Tacc3, Tagap, Tagln, Tat, Tbc1d4, Tbc1d9, Tbx20, Tbx3, Tcap, Tcea3, Tcf7, Tdo2, Tent5a, Tent5c, Tesc, Tfap2e, Tfr2, Tgfb2, Tgfbi, Thbd, Thbs1, Thrsp, Thsd4, Thy1, Tifab, Timd2, Timd4, Timp1, Timp2, Timp3, Timp4, Tk1, Tkfc, Tlcd2, Tlcd4, Tln2, Tlr2, Tm4sf1, Tm4sf4, Tm4sf5, Tm6sf1, Tmcc2, Tmed6, Tmeff2, Tmem100, Tmem119, Tmem150c, Tmem151a, Tmem176a, Tmem176b, Tmem205, Tmem229a, Tmem252, Tmem35a, Tmem45b, Tmprss6, Tmsb10, Tmsb4x, Tmt1b, Tmx4, Tnf, Tnfaip2, Tnfaip3, Tnfaip6, Tnfrsf11b, Tnfrsf12a, Tnfrsf18, Tnfrsf19, Tnfrsf4, Tnfrsf9, Tnfsf11, Tnfsf8, Tnfsf9, Tnip3, Tnni2, Tnni3, Tnnt2, Tnxb, Top2a, Tox, Tpd52l1, Tpi1, Tpm1, Tpm2, Tppp3, Tpx2, Trac, Traf1, Trat1, Trav12-2, Trav13-1, Trav14-1, Trav14-3, Trav16, Trav3-3, Trav6-7-dv9, Trav7-5 (PMID 38648751)
- Trav7n-4, Trav8d-2, Trbc1, Trbc2, Trdc, Trdv4, Trem1, Trem2, Treml4, Trf, Trp53inp1, Tsc22d1, Tspan3, Tspan8, Tst, Tstd1, Ttc36, Ttc39c, Ttn, Ttpa, Ttr, Tuba1b, Tuba1c, Tuba4a, Tubb2a, Tubb2b, Tubb3, Tubb4b, Tubb5, Tubb6, Txk, Txn1, Txndc11, Txndc5, Tyms, Tyrobp, Ube2c, Ube2s, Ugdh, Ugt1a1, Ugt2a3, Ugt2b1, Ugt2b34, Ugt2b35, Ugt2b36, Ugt2b5, Ugt3a1, Uhrf1, Uox, Upb1, Uqcrq, Urah, Uroc1, Vash2, Vcam1, Vcan, Vdr, Vegfa, Vegfc, Vegfd, Vgf, Vim, Vipr1, Vit, Vmn2r26, Vnn1, Vpreb1a, Vpreb3, Vps37b, Vsig4, Vstm2b, Vtn, Vwf, Wdfy4, Wfdc1, Wfdc17, Wfdc18, Wfdc2, Wfdc21, Wfikkn2, Wipf3, Wnt11, Wnt2, Wnt4, Wnt5a, Wnt9b, Wt1, Wwc1, Xbp1, Xcl1, Xcr1, Xirp1, Xist, Xlr, Zbtb32, Zcwpw1, Zdbf2, Zfhx4, Zfp185, Zmynd15 (PMID 38648751)

2,2',4,4',5-brominated diphenyl ether results in increased expression of protein:
- Actb, Actg2, Atp6v1a, Btf3l4, Capza2, Capzb, Cfl1, Ddx3x, Dnm1, Dpysl3, Eef2, Fabp5, Fabp7, Hdgfl3, Hspa4, Idh1, Klc2, Lrpap1, Mapt, Ndufv2, Nefl, Nefm, Pdia4, Phgdh, Pitpnb, Ppa2, Ppp1r7, Sh3bgrl, Snap29, Stip1, Stoml2, Thop1, Tkt, Tmod2, Tpm3, Uqcrc2 (PMID 18550172)
- Atp5f1b, Cct2, Eno1, Eno2, Gap43, Hspa9, Idh3a, Rpsa, Snca (PMID 16451863)
- Camk2a, Syp (PMID 21820030)
- Pparg (PMID 30903904)

2,2',4,4',5-brominated diphenyl ether results in decreased expression of protein:
- Aco2, Actb, Actg2, Apoa4, Atp5pd, Atp5pf, Basp1, Calr, Capza1, Ddx1, Dpysl3, Erp29, Ezr, Fabp5, Gapdh, Glul, Gpd2, Gsto1, Hspa5, Hspa8, Hspa9, Hspd1, Idh1, Mapt, Ndufv2, Pdia3, Ppp1r7, Psmc3, Stip1, Tmod2, Tpm1, Uchl1, Usp14, Vcp, Ywhaz (PMID 18550172)
- Alb, Glo1, Stmn1 (PMID 16451863)

2,2',4,4',5-brominated diphenyl ether results in increased expression of mRNA:
- Adipoq, Cd36, Cebpa, Fabp4, Plin1, Pparg (PMID 30903904)
- Ache, Chrm5, Chrna4, Chrnb2 (PMID 26254212)

2,2',4,4',5-brominated diphenyl ether results in decreased expression of mRNA:
- Tjp1 (PMID 38648751)
- Tuba1a (PMID 27015953)

2,2',4,4',5-brominated diphenyl ether results in decreased methylation of promoter:
- Pparg (PMID 30903904)

Interactions in context:
- 2,2',4,4',5-brominated diphenyl ether promotes the reaction [[Dexamethasone co-treated with 1-Methyl-3-isobutylxanthine co-treated with INS protein] results in increased expression of ADIPOQ mRNA] (PMID 30903904)
- 2,2',4,4',5-brominated diphenyl ether inhibits the reaction [Tetrachlorodibenzodioxin results in increased activity of AHR protein] (PMID 16601081)
- 2,2',4,4',5-brominated diphenyl ether promotes the reaction [[Dexamethasone co-treated with 1-Methyl-3-isobutylxanthine co-treated with INS protein] results in increased expression of CEBPB mRNA] (PMID 30903904)
- 2,2',4,4',5-brominated diphenyl ether inhibits the reaction [Tetrachlorodibenzodioxin results in increased activity of CYP1A1 protein] (PMID 16601081)
- 2,2',4,4',5-brominated diphenyl ether promotes the reaction [[Dexamethasone co-treated with 1-Methyl-3-isobutylxanthine co-treated with INS protein] results in increased expression of FABP4 mRNA] (PMID 30903904)
- 2,2',4,4',5-brominated diphenyl ether promotes the reaction [[Dexamethasone co-treated with 1-Methyl-3-isobutylxanthine co-treated with INS protein] results in increased expression of PPARG mRNA] (PMID 30903904)
- SLCO1A4 protein results in increased uptake of 2,2',4,4',5-brominated diphenyl ether (PMID 21884716)
- SLCO1B2 protein results in increased uptake of 2,2',4,4',5-brominated diphenyl ether (PMID 21884716)
- SLCO2B1 protein results in increased uptake of 2,2',4,4',5-brominated diphenyl ether (PMID 21884716)

Effects on cell and tissue processes:
- [2,2',4,4',5-brominated diphenyl ether co-treated with Methylmercury Compounds] results in decreased adult locomotory behavior (PMID 17982161)
- 2,2',4,4',5-brominated diphenyl ether affects host-mediated regulation of intestinal microbiota composition, in Intestine, Large (PMID 38648751)
- [2,2',4,4',5-brominated diphenyl ether co-treated with Methylmercury Compounds] results in decreased learning or memory, in Brain (PMID 17982161)
- 2,2',4,4',5-brominated diphenyl ether affects locomotion involved in locomotory behavior (PMID 26254212)
- 2,2',4,4',5-brominated diphenyl ether affects locomotory behavior (PMID 21782714)
- 2,2',4,4',5-brominated diphenyl ether affects neutrophil homeostasis, in Liver, Neutrophils (PMID 38648751)
- 2,2',4,4',5-brominated diphenyl ether results in increased positive regulation of cell death, in Neural Stem Cells, Cells, Cultured (PMID 27015953)
- 2,2',4,4',5-brominated diphenyl ether results in increased positive regulation of cell death, in Cerebral Cortex, Cells, Cultured (PMID 18550172)
- 2,2',4,4',5-brominated diphenyl ether promotes the reaction [[Dexamethasone co-treated with 1-Methyl-3-isobutylxanthine co-treated with INS protein] results in increased positive regulation of fat cell differentiation], in 3T3-L1 Cells (PMID 30903904)
- 2,2',4,4',5-brominated diphenyl ether results in increased positive regulation of fat cell differentiation, in 3T3-L1 Cells (PMID 30903904)
- 2,2',4,4',5-brominated diphenyl ether promotes the reaction [[Dexamethasone co-treated with 1-Methyl-3-isobutylxanthine co-treated with INS protein] results in increased positive regulation of fat cell proliferation], in 3T3-L1 Cells (PMID 30903904)
- 2,2',4,4',5-brominated diphenyl ether results in increased positive regulation of fat cell proliferation, in 3T3-L1 Cells (PMID 30903904)
- 2,2',4,4',5-brominated diphenyl ether results in increased positive regulation of macrophage migration inhibitory factor signaling pathway, in Liver, Kupffer Cells, Macrophages, Dendritic Cells (PMID 38648751)
- 2,2',4,4',5-brominated diphenyl ether promotes the reaction [[Dexamethasone co-treated with 1-Methyl-3-isobutylxanthine co-treated with INS protein] results in increased positive regulation of mitotic cell cycle], in 3T3-L1 Cells (PMID 30903904)
- 2,2',4,4',5-brominated diphenyl ether results in increased positive regulation of sequestering of triglyceride, in 3T3-L1 Cells (PMID 30903904)
- 2,2',4,4',5-brominated diphenyl ether affects regulation of gene expression, in Liver, Hepatocytes, Kupffer Cells, Endothelial Cells, Hepatic Stellate Cells, Myofibroblasts (PMID 38648751)
- [2,2',4,4',5-brominated diphenyl ether co-treated with Methylmercury Compounds] results in decreased swimming behavior (PMID 17982161)
- 2,2',4,4',5-brominated diphenyl ether affects viral life cycle, in Liver (PMID 23427858)
